Reaction: 3-D-glucosyl-1,2-Diacylglycerol (n-C18 4) = 1,2-Diacyl-3-beta-D-galactosyl-sn-glycerol (n-C18 4)
Not balanced or not checked.

The same reaction in each source database:
- BiGG: 1,2-Diacyl-3-beta-D-galactosyl-sn-glycerol (n-C18 4) = 3-D-glucosyl-1,2-Diacylglycerol (n-C18 4)

Names: 1,2-diacylglycerol 3-beta-D-glucose epimerase(n-C18 4)

Source identifiers: BiGG MGDGE184_6_9_12_15
MetaNetX MNXR159629
